Organism: Mycoplasma mycoides subsp. mycoides SC (strain CCUG 32753 / NCTC 10114 / PG1)

Sub-pathway: sn-glycerol 3-phosphate from glycerol
Step 1 of 1: Glycerol kinase, gene glpK (MSC_0258), UniProt Q6MTY7, EC 2.7.1.30
  glycerol + ATP = sn-glycerol 3-phosphate + ADP + H(+) [RHEA:21644]
  Regulation: Inhibited by fructose 1,6-bisphosphate (FBP).
  Function: Key enzyme in the regulation of glycerol uptake and metabolism. Catalyzes the phosphorylation of glycerol to yield sn-glycerol 3-phosphate.
  Evidence for the pathway: by sequence model

Pathway: glycerol degradation via glycerol kinase pathway (polyol metabolism) in Mycoplasma mycoides subsp. mycoides SC (strain CCUG 32753 / NCTC 10114 / PG1).
